Stefan2008 - calmodulin allostery (BioModels BIOMD0000000183) (part 3 of 3)

Organism: Mammalia
Publication: PMID 18669651
Annotated as: KEGG ko04720, Reactome REACT_9053.2, GO:0005516, GO:0004683, GO:0004722, GO:0031915, GO:0005513

Stefan2008 - calmodulin allostery
An allosteric model for calmodulin activation, in which binding to calcium facilitates the transition between a low-affinity [tense (T)] and a high-affinity [relaxed (R)] state.
This model is described in the article:
An allosteric model of calmodulin explains differential activation of PP2B and CaMKII.
Stefan MI, Edelstein SJ, Le Novère N
Proc. Natl. Acad. Sci. U.S.A. 2008 Aug; 105(31): 10768-10773
Abstract:
Calmodulin plays a vital role in mediating bidirectional synaptic plasticity by activating either calcium/calmodulin-dependent protein kinase II (CaMKII) or protein phosphatase 2B (PP2B) at different calcium concentrations. We propose an allosteric model for calmodulin activation, in which binding to calcium facilitates the transition between a low-affinity [tense (T)] and a high-affinity [relaxed (R)] state. The four calcium-binding sites are assumed to be nonidentical. The model is consistent with previously reported experimental data for calcium binding to calmodulin. It also accounts for known properties of calmodulin that have been difficult to model so far, including the activity of nonsaturated forms of calmodulin (we predict the existence of open conformations in the absence of calcium), an increase in calcium affinity once calmodulin is bound to a target, and the differential activation of CaMKII and PP2B depending on calcium concentration.

260. Ca binding to camR_ca2_AD_CaMKII site C (non-covalent binding): camR_ca2_AD_CaMKII + ca => camR_ca3_ACD_CaMKII
   rate = compartment_0 * parameter_0 * species_41 * species_1
261. Ca binding to camR_ca2_BC_CaMKII site A (non-covalent binding): camR_ca2_BC_CaMKII + ca => camR_ca3_ABC_CaMKII
   rate = compartment_0 * parameter_0 * species_42 * species_1
262. Ca binding to camR_ca2_BC_CaMKII site D (non-covalent binding): camR_ca2_BC_CaMKII + ca => camR_ca3_BCD_CaMKII
   rate = compartment_0 * parameter_0 * species_42 * species_1
263. Ca binding to camR_ca2_BD_CaMKII site A (non-covalent binding): camR_ca2_BD_CaMKII + ca => camR_ca3_ABD_CaMKII
   rate = compartment_0 * parameter_0 * species_43 * species_1
264. Ca binding to camR_ca2_BD_CaMKII site C (non-covalent binding): camR_ca2_BD_CaMKII + ca => camR_ca3_BCD_CaMKII
   rate = compartment_0 * parameter_0 * species_43 * species_1
265. Ca binding to camR_ca2_CD_CaMKII site A (non-covalent binding): camR_ca2_CD_CaMKII + ca => camR_ca3_ACD_CaMKII
   rate = compartment_0 * parameter_0 * species_44 * species_1
266. Ca binding to camR_ca2_CD_CaMKII site B (non-covalent binding): camR_ca2_CD_CaMKII + ca => camR_ca3_BCD_CaMKII
   rate = compartment_0 * parameter_0 * species_44 * species_1
267. Ca dissociation from camR_ca3_ABC_CaMKII site C (dissociation): camR_ca3_ABC_CaMKII => camR_ca2_AB_CaMKII + ca
   rate = compartment_0 * parameter_3 * species_45
268. Ca dissociation from camR_ca3_ABC_CaMKII site B (dissociation): camR_ca3_ABC_CaMKII => camR_ca2_AC_CaMKII + ca
   rate = compartment_0 * parameter_2 * species_45
269. Ca dissociation from camR_ca3_ABC_CaMKII site A (dissociation): camR_ca3_ABC_CaMKII => camR_ca2_BC_CaMKII + ca
   rate = compartment_0 * parameter_1 * species_45
270. Ca dissociation from camR_ca3_ABD_CaMKII site D (dissociation): camR_ca3_ABD_CaMKII => camR_ca2_AB_CaMKII + ca
   rate = compartment_0 * parameter_4 * species_46
271. Ca dissociation from camR_ca3_ABD_CaMKII site B (dissociation): camR_ca3_ABD_CaMKII => camR_ca2_AD_CaMKII + ca
   rate = compartment_0 * parameter_2 * species_46
272. Ca dissociation from camR_ca3_ABD_CaMKII site A (dissociation): camR_ca3_ABD_CaMKII => camR_ca2_BD_CaMKII + ca
   rate = compartment_0 * parameter_1 * species_46
273. Ca dissociation from camR_ca3_ACD_CaMKII site D (dissociation): camR_ca3_ACD_CaMKII => camR_ca2_AC_CaMKII + ca
   rate = compartment_0 * parameter_4 * species_47
274. Ca dissociation from camR_ca3_ACD_CaMKII site C (dissociation): camR_ca3_ACD_CaMKII => camR_ca2_AD_CaMKII + ca
   rate = compartment_0 * parameter_3 * species_47
275. Ca dissociation from camR_ca3_ACD_CaMKII site A (dissociation): camR_ca3_ACD_CaMKII => camR_ca2_CD_CaMKII + ca
   rate = compartment_0 * parameter_1 * species_47
276. Ca dissociation from camR_ca3_BCD_CaMKII site D (dissociation): camR_ca3_BCD_CaMKII => camR_ca2_BC_CaMKII + ca
   rate = compartment_0 * parameter_4 * species_48
277. Ca dissociation from camR_ca3_BCD_CaMKII site C (dissociation): camR_ca3_BCD_CaMKII => camR_ca2_BD_CaMKII + ca
   rate = compartment_0 * parameter_3 * species_48
278. Ca dissociation from camR_ca3_BCD_CaMKII site B (dissociation): camR_ca3_BCD_CaMKII => camR_ca2_CD_CaMKII + ca
   rate = compartment_0 * parameter_2 * species_48
279. Ca binding to camR_ca3_BCD_CaMKII site A (non-covalent binding): camR_ca3_BCD_CaMKII + ca => camR_ca4_ABCD_CaMKII
   rate = compartment_0 * parameter_0 * species_48 * species_1
280. Ca binding to camR_ca3_ACD_CaMKII site B (non-covalent binding): camR_ca3_ACD_CaMKII + ca => camR_ca4_ABCD_CaMKII
   rate = compartment_0 * parameter_0 * species_47 * species_1
281. Ca binding to camR_ca3_ABD_CaMKII site C (non-covalent binding): camR_ca3_ABD_CaMKII + ca => camR_ca4_ABCD_CaMKII
   rate = compartment_0 * parameter_0 * species_46 * species_1
282. Ca binding to camR_ca3_ABC_CaMKII site D (non-covalent binding): camR_ca3_ABC_CaMKII + ca => camR_ca4_ABCD_CaMKII
   rate = compartment_0 * parameter_0 * species_45 * species_1
283. Ca dissociation from camR_ca4_ABCD_CaMKII site A (dissociation): camR_ca4_ABCD_CaMKII => camR_ca3_BCD_CaMKII + ca
   rate = compartment_0 * parameter_1 * species_49
284. Ca dissociation from camR_ca4_ABCD_CaMKII site B (dissociation): camR_ca4_ABCD_CaMKII => camR_ca3_ACD_CaMKII + ca
   rate = compartment_0 * parameter_2 * species_49
285. Ca dissociation from camR_ca4_ABCD_CaMKII site C (dissociation): camR_ca4_ABCD_CaMKII => camR_ca3_ABD_CaMKII + ca
   rate = compartment_0 * parameter_3 * species_49
286. Ca dissociation from camR_ca4_ABCD_CaMKII site D (dissociation): camR_ca4_ABCD_CaMKII => camR_ca3_ABC_CaMKII + ca
   rate = compartment_0 * parameter_4 * species_49
287. Ca binding to camR_PP2B site A (non-covalent binding): camR_PP2B + ca => camR_ca1_A_PP2B
   rate = compartment_0 * parameter_0 * species_51 * species_1
288. Ca binding to camR_PP2B site B (non-covalent binding): camR_PP2B + ca => camR_ca1_B_PP2B
   rate = compartment_0 * parameter_0 * species_51 * species_1
289. Ca binding to camR_PP2B site C (non-covalent binding): camR_PP2B + ca => camR_ca1_C_PP2B
   rate = compartment_0 * parameter_0 * species_51 * species_1
290. Ca binding to camR_PP2B site D (non-covalent binding): camR_PP2B + ca => camR_ca1_D_PP2B
   rate = compartment_0 * parameter_0 * species_51 * species_1
291. Ca dissociation from camR_ca1_A_PP2B site A (dissociation): camR_ca1_A_PP2B => camR_PP2B + ca
   rate = compartment_0 * parameter_1 * species_52
292. Ca dissociation from camR_ca1_B_PP2B site B (dissociation): camR_ca1_B_PP2B => camR_PP2B + ca
   rate = compartment_0 * parameter_2 * species_53
293. Ca dissociation from camR_ca1_C_PP2B site C (dissociation): camR_ca1_C_PP2B => camR_PP2B + ca
   rate = compartment_0 * parameter_3 * species_54
294. Ca dissociation from camR_ca1_D_PP2B site D (dissociation): camR_ca1_D_PP2B => camR_PP2B + ca
   rate = compartment_0 * parameter_4 * species_55
295. Ca binding to camR_ca1_A_PP2B site B (non-covalent binding): camR_ca1_A_PP2B + ca => camR_ca2_AB_PP2B
   rate = compartment_0 * parameter_0 * species_52 * species_1
296. Ca binding to camR_ca1_A_PP2B site C (non-covalent binding): camR_ca1_A_PP2B + ca => camR_ca2_AC_PP2B
   rate = compartment_0 * parameter_0 * species_52 * species_1
297. Ca binding to camR_ca1_A_PP2B site D (non-covalent binding): camR_ca1_A_PP2B + ca => camR_ca2_AD_PP2B
   rate = compartment_0 * parameter_0 * species_52 * species_1
298. Ca binding to camR_ca1_B_PP2B site A (non-covalent binding): camR_ca1_B_PP2B + ca => camR_ca2_AB_PP2B
   rate = compartment_0 * parameter_0 * species_53 * species_1
299. Ca binding to camR_ca1_B_PP2B site C (non-covalent binding): camR_ca1_B_PP2B + ca => camR_ca2_BC_PP2B
   rate = compartment_0 * parameter_0 * species_53 * species_1
300. Ca binding to camR_ca1_B_PP2B site D (non-covalent binding): camR_ca1_B_PP2B + ca => camR_ca2_BD_PP2B
   rate = compartment_0 * parameter_0 * species_53 * species_1
301. Ca binding to camR_ca1_C_PP2B site A (non-covalent binding): camR_ca1_C_PP2B + ca => camR_ca2_AC_PP2B
   rate = compartment_0 * parameter_0 * species_54 * species_1
302. Ca binding to camR_ca1_C_PP2B site B (non-covalent binding): camR_ca1_C_PP2B + ca => camR_ca2_BC_PP2B
   rate = compartment_0 * parameter_0 * species_54 * species_1
303. Ca binding to camR_ca1_C_PP2B site D (non-covalent binding): camR_ca1_C_PP2B + ca => camR_ca2_CD_PP2B
   rate = compartment_0 * parameter_0 * species_54 * species_1
304. Ca binding to camR_ca1_D_PP2B site A (non-covalent binding): camR_ca1_D_PP2B + ca => camR_ca2_AD_PP2B
   rate = compartment_0 * parameter_0 * species_55 * species_1
305. Ca binding to camR_ca1_D_PP2B site B (non-covalent binding): camR_ca1_D_PP2B + ca => camR_ca2_BD_PP2B
   rate = compartment_0 * parameter_0 * species_55 * species_1
306. Ca binding to camR_ca1_D_PP2B site C (non-covalent binding): camR_ca1_D_PP2B + ca => camR_ca2_CD_PP2B
   rate = compartment_0 * parameter_0 * species_55 * species_1
307. Ca dissociating from camR_ca2_AB_PP2B site A (dissociation): camR_ca2_AB_PP2B => camR_ca1_B_PP2B + ca
   rate = compartment_0 * parameter_1 * species_56
308. Ca dissociating from camR_ca2_AB_PP2B site B (dissociation): camR_ca2_AB_PP2B => camR_ca1_A_PP2B + ca
   rate = compartment_0 * parameter_2 * species_56
309. Ca dissociating from camR_ca2_AC_PP2B site A (dissociation): camR_ca2_AC_PP2B => camR_ca1_C_PP2B + ca
   rate = compartment_0 * parameter_1 * species_57
310. Ca dissociating from camR_ca2_AC_PP2B site C (dissociation): camR_ca2_AC_PP2B => camR_ca1_A_PP2B + ca
   rate = compartment_0 * parameter_3 * species_57
311. Ca dissociating from camR_ca2_AD_PP2B site A (dissociation): camR_ca2_AD_PP2B => camR_ca1_D_PP2B + ca
   rate = compartment_0 * parameter_1 * species_58
312. Ca dissociating from camR_ca2_AD_PP2B site D (dissociation): camR_ca2_AD_PP2B => camR_ca1_A_PP2B + ca
   rate = compartment_0 * parameter_4 * species_58
313. Ca dissociating from camR_ca2_BC_PP2B site B (dissociation): camR_ca2_BC_PP2B => camR_ca1_C_PP2B + ca
   rate = compartment_0 * parameter_2 * species_59
314. Ca dissociating from camR_ca2_BC_PP2B site C (dissociation): camR_ca2_BC_PP2B => camR_ca1_B_PP2B + ca
   rate = compartment_0 * parameter_3 * species_59
315. Ca dissociating from camR_ca2_BD_PP2B site B (dissociation): camR_ca2_BD_PP2B => camR_ca1_D_PP2B + ca
   rate = compartment_0 * parameter_2 * species_60
316. Ca dissociating from camR_ca2_BD_PP2B site D (dissociation): camR_ca2_BD_PP2B => camR_ca1_B_PP2B + ca
   rate = compartment_0 * parameter_4 * species_60
317. Ca dissociating from camR_ca2_CD_PP2B site C (dissociation): camR_ca2_CD_PP2B => camR_ca1_D_PP2B + ca
   rate = compartment_0 * parameter_3 * species_61
318. Ca dissociating from camR_ca2_CD_PP2B site D (dissociation): camR_ca2_CD_PP2B => camR_ca1_C_PP2B + ca
   rate = compartment_0 * parameter_4 * species_61
319. Ca binding to camR_ca2_AB_PP2B site C (non-covalent binding): camR_ca2_AB_PP2B + ca => camR_ca3_ABC_PP2B
   rate = compartment_0 * parameter_0 * species_56 * species_1
320. Ca binding to camR_ca2_AB_PP2B site D (non-covalent binding): camR_ca2_AB_PP2B + ca => camR_ca3_ABD_PP2B
   rate = compartment_0 * parameter_0 * species_56 * species_1
321. Ca binding to camR_ca2_AC_PP2B site B (non-covalent binding): camR_ca2_AC_PP2B + ca => camR_ca3_ABC_PP2B
   rate = compartment_0 * parameter_0 * species_57 * species_1
322. Ca binding to camR_ca2_AC_PP2B site D (non-covalent binding): camR_ca2_AC_PP2B + ca => camR_ca3_ACD_PP2B
   rate = compartment_0 * parameter_0 * species_57 * species_1
323. Ca binding to camR_ca2_AD_PP2B site B (non-covalent binding): camR_ca2_AD_PP2B + ca => camR_ca3_ABD_PP2B
   rate = compartment_0 * parameter_0 * species_58 * species_1
324. Ca binding to camR_ca2_AD_PP2B site C (non-covalent binding): camR_ca2_AD_PP2B + ca => camR_ca3_ACD_PP2B
   rate = compartment_0 * parameter_0 * species_58 * species_1
325. Ca binding to camR_ca2_BC_PP2B site A (non-covalent binding): camR_ca2_BC_PP2B + ca => camR_ca3_ABC_PP2B
   rate = compartment_0 * parameter_0 * species_59 * species_1
326. Ca binding to camR_ca2_BC_PP2B site D (non-covalent binding): camR_ca2_BC_PP2B + ca => camR_ca3_BCD_PP2B
   rate = compartment_0 * parameter_0 * species_59 * species_1
327. Ca binding to camR_ca2_BD_PP2B site A (non-covalent binding): camR_ca2_BD_PP2B + ca => camR_ca3_ABD_PP2B
   rate = compartment_0 * parameter_0 * species_60 * species_1
328. Ca binding to camR_ca2_BD_PP2B site C (non-covalent binding): camR_ca2_BD_PP2B + ca => camR_ca3_BCD_PP2B
   rate = compartment_0 * parameter_0 * species_60 * species_1
329. Ca binding to camR_ca2_CD_PP2B site A (non-covalent binding): camR_ca2_CD_PP2B + ca => camR_ca3_ACD_PP2B
   rate = compartment_0 * parameter_0 * species_61 * species_1
330. Ca binding to camR_ca2_CD_PP2B site B (non-covalent binding): camR_ca2_CD_PP2B + ca => camR_ca3_BCD_PP2B
   rate = compartment_0 * parameter_0 * species_61 * species_1
331. Ca dissociation from camR_ca3_ABC_PP2B site A (dissociation): camR_ca3_ABC_PP2B => camR_ca2_BC_PP2B + ca
   rate = compartment_0 * parameter_1 * species_62
332. Ca dissociation from camR_ca3_ABC_PP2B site B (dissociation): camR_ca3_ABC_PP2B => camR_ca2_AC_PP2B + ca
   rate = compartment_0 * parameter_2 * species_62
333. Ca dissociation from camR_ca3_ABC_PP2B site C (dissociation): camR_ca3_ABC_PP2B => camR_ca2_AB_PP2B + ca
   rate = compartment_0 * parameter_3 * species_62
334. Ca dissociation from camR_ca3_ABD_PP2B site A (dissociation): camR_ca3_ABD_PP2B => camR_ca2_BD_PP2B + ca
   rate = compartment_0 * parameter_1 * species_63
335. Ca dissociation from camR_ca3_ABD_PP2B site B (dissociation): camR_ca3_ABD_PP2B => camR_ca2_AD_PP2B + ca
   rate = compartment_0 * parameter_2 * species_63
336. Ca dissociation from camR_ca3_ABD_PP2B site D (dissociation): camR_ca3_ABD_PP2B => camR_ca2_AB_PP2B + ca
   rate = compartment_0 * parameter_4 * species_63
337. Ca dissociation from camR_ca3_ACD_PP2B site A (dissociation): camR_ca3_ACD_PP2B => camR_ca2_CD_PP2B + ca
   rate = compartment_0 * parameter_1 * species_64
338. Ca dissociation from camR_ca3_ACD_PP2B site C (dissociation): camR_ca3_ACD_PP2B => camR_ca2_AD_PP2B + ca
   rate = compartment_0 * parameter_3 * species_64
339. Ca dissociation from camR_ca3_ACD_PP2B site D (dissociation): camR_ca3_ACD_PP2B => camR_ca2_AC_PP2B + ca
   rate = compartment_0 * parameter_4 * species_64
340. Ca dissociation from camR_ca3_BCD_PP2B site B (dissociation): camR_ca3_BCD_PP2B => camR_ca2_CD_PP2B + ca
   rate = compartment_0 * parameter_2 * species_65
341. Ca dissociation from camR_ca3_BCD_PP2B site C (dissociation): camR_ca3_BCD_PP2B => camR_ca2_BD_PP2B + ca
   rate = compartment_0 * parameter_3 * species_65
342. Ca dissociation from camR_ca3_BCD_PP2B site D (dissociation): camR_ca3_BCD_PP2B => camR_ca2_BC_PP2B + ca
   rate = compartment_0 * parameter_4 * species_65
343. Ca binding to camR_ca3_ABC_PP2B site D (non-covalent binding): camR_ca3_ABC_PP2B + ca => camR_ca4_ABCD_PP2B
   rate = compartment_0 * parameter_0 * species_62 * species_1
344. Ca binding to camR_ca3_ABD_PP2B site C (non-covalent binding): camR_ca3_ABD_PP2B + ca => camR_ca4_ABCD_PP2B
   rate = compartment_0 * parameter_0 * species_63 * species_1
345. Ca binding to camR_ca3_ACD_PP2B site B (non-covalent binding): camR_ca3_ACD_PP2B + ca => camR_ca4_ABCD_PP2B
   rate = compartment_0 * parameter_0 * species_64 * species_1
346. Ca binding to camR_ca3_BCD_PP2B site A (non-covalent binding): camR_ca3_BCD_PP2B + ca => camR_ca4_ABCD_PP2B
   rate = compartment_0 * parameter_0 * species_65 * species_1
347. Ca dissociating from camR_ca4_ABCD_PP2B site A (dissociation): camR_ca4_ABCD_PP2B => camR_ca3_BCD_PP2B + ca
   rate = compartment_0 * parameter_1 * species_66
348. Ca dissociating from camR_ca4_ABCD_PP2B site B (dissociation): camR_ca4_ABCD_PP2B => camR_ca3_ACD_PP2B + ca
   rate = compartment_0 * parameter_2 * species_66
349. Ca dissociating from camR_ca4_ABCD_PP2B site C (dissociation): camR_ca4_ABCD_PP2B => camR_ca3_ABD_PP2B + ca
   rate = compartment_0 * parameter_3 * species_66
350. Ca dissociating from camR_ca4_ABCD_PP2B site D (dissociation): camR_ca4_ABCD_PP2B => camR_ca3_ABC_PP2B + ca
   rate = compartment_0 * parameter_4 * species_66
351. Ca dissociation from camR_ca1_CaMKII site B (dissociation): camR_ca1_B_CaMKII => camR_CaMKII + ca
   rate = compartment_0 * parameter_2 * species_36
352. Ca dissociating from camT_ca3_ABC site C (dissociation): camT_ca3_ABC => camT_ca2_AB + ca
   rate = compartment_0 * parameter_7 * species_28

Rules and equations
- parameter_1 = parameter_50 * parameter_0
- parameter_20 = species_28 + species_29 + species_30 + species_31
- parameter_2 = parameter_51 * parameter_0
- parameter_3 = parameter_52 * parameter_0
- parameter_4 = parameter_53 * parameter_0
- parameter_5 = parameter_1 / parameter_11
- parameter_6 = parameter_2 / parameter_12
- parameter_7 = parameter_3 / parameter_13
- parameter_8 = parameter_4 / parameter_14
- parameter_10 = parameter_9 / parameter_49
- parameter_19 = species_12 + species_13 + species_14 + species_15
- parameter_21 = parameter_19 + parameter_20
- parameter_22 = species_16 + species_32 + species_49 + species_66
- parameter_23 = species_35 + species_36 + species_37 + species_38
- parameter_25 = species_45 + species_46 + species_47 + species_48
- parameter_24 = species_39 + species_40 + species_41 + species_42 + species_43 + species_44
- parameter_26 = species_34 + parameter_23 + parameter_24 + parameter_25 + species_49
- parameter_27 = parameter_26 + species_33
- parameter_28 = parameter_26 / parameter_27
- parameter_29 = species_52 + species_53 + species_54 + species_55
- parameter_30 = species_56 + species_57 + species_58 + species_59 + species_60 + species_61
- parameter_31 = species_62 + species_63 + species_64 + species_65
- parameter_32 = species_51 + parameter_29 + parameter_30 + parameter_31 + species_66
- parameter_35 = species_0 + species_2 + species_3 + species_4 + species_5 + species_6 + species_7 + species_8 + species_9 + species_10 + species_11 + species_12 + species_13 + species_14 + species_15 + species_16
- parameter_33 = parameter_32 + species_50
- parameter_34 = parameter_32 / parameter_33
- parameter_37 = species_17 + species_18 + species_19 + species_20 + species_21 + species_22 + species_23 + species_24 + species_25 + species_26 + species_27 + species_28 + species_29 + species_30 + species_31 + species_32
- parameter_36 = parameter_35 + parameter_26 + parameter_32
- parameter_39 = parameter_25 + parameter_31 + parameter_21
- parameter_38 = parameter_36 / (parameter_36 + parameter_37)
- parameter_40 = species_6 + species_7 + species_8 + species_9 + species_10 + species_11
- parameter_41 = species_22 + species_23 + species_24 + species_25 + species_26 + species_27
- parameter_42 = parameter_40 + parameter_41
- parameter_43 = parameter_42 + parameter_24 + parameter_30
- parameter_44 = species_2 + species_3 + species_4 + species_5 + species_18 + species_19 + species_20 + species_21
- parameter_45 = parameter_44 + parameter_23 + parameter_29
- parameter_46 = species_0 + species_17 + species_34 + species_51
- parameter_47 = parameter_46 + parameter_45 + parameter_43 + parameter_39 + parameter_22
- parameter_48 = (4 * parameter_22 + 3 * parameter_39 + 2 * parameter_43 + parameter_45) / parameter_47
- parameter_54 = species_16 / max(1e-15, species_16 + species_32)
- parameter_55 = parameter_19 / max(1e-15, parameter_21)
- parameter_56 = parameter_40 / max(1e-15, parameter_42)
- parameter_57 = (species_2 + species_3 + species_4 + species_5) / max(1e-15, species_2 + species_3 + species_4 + species_5 + species_18 + species_19 + species_20 + species_21)
- parameter_58 = species_0 / max(1e-15, species_0 + species_17)
- parameter_59 = parameter_48 / 4
- parameter_60 = parameter_59 / (1 - parameter_59)

Functions
- transition1_R_T(ka, b, species) = species * ka * b^(1 / 2)
- function_1(parameter_10, parameter_11, species_18) = species_18 * parameter_10 / parameter_11^(1 / 2)
- function_2(parameter_10, parameter_12, species_19) = species_19 * parameter_10 / parameter_12^(1 / 2)
- function_5(parameter_11, parameter_12, parameter_9, species_6) = species_6 * parameter_9 * (parameter_11 * parameter_12)^(1 / 2)
- function_3(parameter_10, parameter_13, species_20) = species_20 * parameter_10 / parameter_13^(1 / 2)
- function_6(parameter_11, parameter_13, parameter_9, species_7) = species_7 * parameter_9 * (parameter_11 * parameter_13)^(1 / 2)
- function_7(parameter_11, parameter_14, parameter_9, species_8) = species_8 * parameter_9 * (parameter_11 * parameter_14)^(1 / 2)
- function_4(parameter_10, parameter_14, species_21) = species_21 * parameter_10 / parameter_14^(1 / 2)
- function_13(parameter_10, parameter_11, parameter_14, species_24) = species_24 * parameter_10 / (parameter_11 * parameter_14)^(1 / 2)
- function_14(parameter_10, parameter_12, parameter_13, species_25) = species_25 * parameter_10 / (parameter_12 * parameter_13)^(1 / 2)
- function_15(parameter_10, parameter_12, parameter_14, species_26) = species_26 * parameter_10 / (parameter_12 * parameter_14)^(1 / 2)
- function_16(parameter_10, parameter_13, parameter_14, species_27) = species_27 * parameter_10 / (parameter_13 * parameter_14)^(1 / 2)
- function_17(parameter_11, parameter_12, parameter_13, parameter_9, species_12) = species_12 * parameter_9 * (parameter_11 * parameter_12 * parameter_13)^(1 / 2)
- function_18(parameter_11, parameter_12, parameter_14, parameter_9, species_13) = species_13 * parameter_9 * (parameter_11 * parameter_12 * parameter_14)^(1 / 2)
- function_19(parameter_11, parameter_13, parameter_14, parameter_9, species_14) = species_14 * parameter_9 * (parameter_11 * parameter_13 * parameter_14)^(1 / 2)
- function_20(parameter_12, parameter_13, parameter_14, parameter_9, species_15) = species_15 * parameter_9 * (parameter_12 * parameter_13 * parameter_14)^(1 / 2)
- function_8(parameter_12, parameter_13, parameter_9, species_9) = species_9 * parameter_9 * (parameter_12 * parameter_13)^(1 / 2)
- function_9(parameter_12, parameter_14, parameter_9, species_10) = species_10 * parameter_9 * (parameter_12 * parameter_14)^(1 / 2)
- function_10(parameter_13, parameter_14, parameter_9, species_11) = species_11 * parameter_9 * (parameter_13 * parameter_14)^(1 / 2)
- function_11(parameter_10, parameter_11, parameter_12, species_22) = species_22 * parameter_10 / (parameter_11 * parameter_12)^(1 / 2)
- function_12(parameter_10, parameter_11, parameter_13, species_23) = species_23 * parameter_10 / (parameter_11 * parameter_13)^(1 / 2)
- function_21(parameter_10, parameter_11, parameter_12, parameter_13, species_28) = species_28 * parameter_10 / (parameter_11 * parameter_12 * parameter_13)^(1 / 2)
- function_22(parameter_10, parameter_11, parameter_12, parameter_14, species_29) = species_29 * parameter_10 / (parameter_11 * parameter_12 * parameter_14)^(1 / 2)
- function_23(parameter_10, parameter_11, parameter_13, parameter_14, species_30) = species_30 * parameter_10 / (parameter_11 * parameter_13 * parameter_14)^(1 / 2)
- function_24(parameter_10, parameter_12, parameter_13, parameter_14, species_31) = species_31 * parameter_10 / (parameter_12 * parameter_13 * parameter_14)^(1 / 2)
- function_25(parameter_11, parameter_12, parameter_13, parameter_14, parameter_9, species_16) = species_16 * parameter_9 * (parameter_11 * parameter_12 * parameter_13 * parameter_14)^(1 / 2)
- function_26(parameter_10, parameter_11, parameter_12, parameter_13, parameter_14, species_32) = species_32 * parameter_10 / (parameter_11 * parameter_12 * parameter_13 * parameter_14)^(1 / 2)

Parameters
parameter_0 (kon) = 1e+06; parameter_9 (kRT) = 1e+06; parameter_11 (cA) = 0.00396; parameter_12 (cB) = 0.00396; parameter_13 (cC) = 0.00396; parameter_14 (cD) = 0.00396; parameter_15 (konCaMKII) = 3.2e+06; parameter_16 (koffCaMKII) = 0.343; parameter_17 (konPP2B) = 4.6e+07; parameter_18 (koffPP2B) = 0.0013; parameter_49 (L) = 20670; parameter_50 (KRA) = 8.32e-06
parameter_51 (KRB) = 1.66e-08; parameter_52 (KRC) = 1.74e-05; parameter_53 (KRD) = 1.45e-08